Automatic matches of the figure's words to Homo sapiens gene names (unchecked): MT-TA, FLT4, CP, CPD, SHD

Caption: Schematic overview describing the target pathway and overall metabolic strategies for heme production. The entire pathway is divided into three parts: 5-aminolevulinic acid (5-ALA) biosynthetic pathway (orange), uroporphyrinogen III (UPG III) biosynthetic pathway (green) and heme biosynthetic pathway (blue). There are three different pathways of heme biosynthesis in organisms. Abbreviations: OAA, oxaloacetate; MAL, malate; FUM, fumarate; SUC, succinate; SUC-COA, succinyl-CoA; α-KG, α-oxoglutarate; GLY, glycine; GLU, glutamate; GLU-tRNA, glutamyl-tRNA; GSA, glutamate-1-semialdehyde; 5-ALA, 5-aminolevulinic acid; PBG, porphobilinogen; HMB, hydroxymethylbilane; UPG I, uroporphyrinogen I; CPG I, coproporphyrinogen I; UPG III, uroporphyrinogen III; CPG III, coproporphyrinogen III; PPG IX, protoporphyrinogen IX; PP IX, protoporphyrin IX; CP III, coproporphyrin III
Paper: Multi-modular metabolic engineering of heme synthesis in Corynebacterium glutamicum. Qiuyu Yang, et al. Synth Syst Biotechnol. 2024 Jun;9(2). PMC10940142, F1
Pathway figure: Schematic overview describing the target pathway and overall metabolic strategies for heme production
